Organism: Homo sapiens
Source: CancerGeneCensus, role

Members (142):
- ABL1, ABL2, ACKR3, AFDN, AFF3, AFF4, ALK, ATF1, BCL11A, BCL2, BCL3, BCL6, BCL9, BIRC6, BRAF, BRD3, BRD4, CCND1, CCND2, CCND3, CD74, CDK6, CHST11, CREB1, CREB3L2, CRLF2, CRTC1, CTNNB1, DDIT3, DDX5, DDX6, DEK, ELK4, ERBB2, ERG, ETV1, ETV4, ETV5, EWSR1, FCGR2B, FCRL4, FEV, FGFR1, FGFR2, FGFR3, FLI1, FOXP1, FOXR1, FSTL3, GLI1
- HEY1, HGF, HIP1, HLF, HMGA1, HMGA2, HNRNPA2B1, HOXA13, HOXC11, HOXC13, HOXD11, HOXD13, JAK2, KAT6A, KDM5A, KMT2A, LCK, LMO1, LMO2, LPP, LYL1, LYN, MAF, MAFB, MALT1, MAML2, MECOM, MLLT10, MN1, MSI2, MTCP1, MYB, MYC, NCOA2, NFATC2, NPM1, NR4A3, NSD2, NSD3, NTRK2, NTRK3, NUP98, NUTM1, OLIG2, P2RY8, PAX3, PBX1, PDCD1LG2, PDGFB, PDGFRA
- PDGFRB, PIM1, PLAG1, PLCG1, POU2AF1, POU5F1, PRDM16, PSIP1, RAD51, RAF1, RAP1GDS1, RARA, RET, ROS1, RSPO3, SETBP1, SH3GL1, SND1, SOS1, SRSF3, SSX1, SSX2, SSX4, STAT6, STIL, SYK, TAF15, TAL1, TAL2, TCF7L2, TCL1A, TEC, TFE3, TFEB, TLX1, TLX3, TNFRSF17, TRIM27, USP6, WWTR1, YAP1, ZNF521

Category: fusion;oncogene